MNXR205936: reaction in the MetaNetX namespace

Reaction: 1-Eicosatrienoylglycerophosphocholine (Delta 11, 14, 17) + cholesterol ester = Phosphatidylcholine + cholesterol
Not balanced or not checked.

The same reaction in each source database:
- VMH LCAT6e: cholesterol + Phosphatidylcholine => cholesterol ester + 1-Eicosatrienoylglycerophosphocholine (Delta 11, 14, 17)
